Pathway figure: Targets for DMOG
Paper: Prolyl hydroxylases positively regulated LPS‐induced inflammation in human gingival fibroblasts via TLR4/MyD88‐mediated AKT/NF‐κB and MAPK pathways. Lingling Shang, et al. Cell Prolif. 2018 Dec;51(6):e12516. PMC6528886, F7
Possible Homo sapiens genes, matched automatically to the figure's text: IRF6, TLR4, MYD88, PIK3CA, PIK3CB, PIK3CD, PIK3CG, PIK3R3, PIK3R4, PIK3R5, PIK3R6, PIK3R1, PIK3R2, AKT1, AKT2, AKT3, NFKBIA, MAPK8, MAPK9, MAPK10, EPHB2, MAPK1, MAPK3, CRK, MAPK14, AIMP2, GRAP2, AHSA1, POLDIP2, MAPK11, MAPK12, MAPK13, NFKB1, FOS, FOSB, JUN, JUNB, JUND

Caption: Schematic diagram of the targets for DMOG. LPS promoted the activation of PI3K/AKT, NF‐κB and MAPK signalling pathway via TLR4/MyD88‐dependent manner to upregulate proinflammatory cytokine expression. Our study demonstrated that DMOG inhibited LPS‐upregulated TLR4 and MyD88 expression and subsequently suppressed the phosphorylation and degradation of IκBα. Afterwards, the phosphorylation and nuclear translocation of NF‐κB p65 were reduced. Moreover, DMOG inhibited AKT phosphorylation, which might interact with IKKs, the upstream kinase of NF‐κB. Likewise, the activation of MAPK which was also implicated in LPS‐induced inflammation was downregulated by DMOG. Consequently, LPS‐upregulated inflammatory cytokine expression was attenuated. LPS, lipopolysaccharide; TLR4, Toll‐like receptor 4; MyD88, myeloid differentiation primary response protein 88; DMOG, dimethyloxallyl glycine; IκBs, inhibitors of NF‐κB; PI3K, phosphoinositide‐3‐kinase; AKT/ PKB, protein kinase B; NF‐κB, nuclear factor kappa B; MAPK, mitogen‐activated protein kinase; JNK, c‐Jun N‐terminal kinase; ERK, extracellular signal regulated kinase; AP‐1, Activator protein 1
